CLPSL2 (Homo sapiens): relations recorded in Comparative Toxicogenomics Database
Pathway Commons computed the links between genes from records about chemicals. Many just mean that two genes share a chemical or a treatment in the cited papers.

CLPSL2 is affected by 3-methylcholanthrene [PMID 20348232]; Resveratrol [PMID 23557933]; aflatoxin B1 [PMID 27153756]; benzo[a]pyrene [PMID 27901495]; butanal [PMID 26079696]; ethylparaben [PMID 37690743]; pentanal [PMID 26079696].
CLPSL2 is in a complex with AHR.